Nifedipine
Papio, Comparative Toxicogenomics Database, MeSH D009543

Effects on cell and tissue processes:
- Nifedipine results in decreased regulation of blood pressure, in Blood Vessels (PMID 2296620)
